CLTCL1 (clathrin, heavy chain-like 1)
Signalling relations curated in SPIKE. Organism: Homo sapiens.

- Interacts with: HIP1 [PMID 11517213]; TNFRSF1A (Y2H) [PMID 14743216, 17145710]; CFTR (Y2H) [PMID 17145710]; EGFR (Y2H) [PMID 17145710]